# Lewis b antigen biosynthesis
KEGG network element N01659, Homo sapiens
Type: Reference

## Definition
TypeIH -- FUT3*Le -> Leb

## Steps
(1) TypeIH (IV2Fuc-Lc4Cer) is converted or moved to Leb (IV2Fuc, III4Fuc-Lc4Cer) by FUT3*Le (FUT3*).

## Variants
2525v1 (FUT3*Le)  FUT3 Le allele

## Metabolites
IV2Fuc-Lc4Cer (G00044)
IV2Fuc,III4Fuc-Lc4Cer (G00045)

## Genes
FUT3; fucosyltransferase 3 (Lewis blood group) (GeneID 2525)

## Network maps
Blood group carbohydrate antigen biosynthesis (nt06035)

## Pathways
Glycosphingolipid biosynthesis - lacto and neolacto series (hsa00601)

## References
Jajosky RP et al. ABO blood group antigens and differential glycan expression: Perspective on the evolution of common human enzyme deficiencies. iScience 26:105798 (2023) PMID:36691627
